Pathway figure: Possible feedback loop between PTX3 and TNFA via NFKB signaling pathway in inflammation
Paper: Perspectives on long pentraxin 3 and rheumatoid arthritis: several potential breakthrough points relying on study foundation of the past. Cheng Qiu, et al. Int J Med Sci. 2021;18(8):1886-1898. PMC7976587, Figure 3
Candidate Homo sapiens genes, from OCR of the figure and alias matching: PTX3, IL1B, CXCL1

Caption: The possible feedback loop between PTX3 and TNF-α via NF-κB signaling pathway in inflammation. In the progression of inflammation, including RA, the pro-inflammatory cytokine TNF-α mainly binds to TNFR1 that activates NF-κB signaling. The major step is the translocation of the dimer (p50 and p65) into nucleus once IκB-α is inactivated and degraded. The transduction of downstream genes mediated by TNF-α involves abundant inflammatory cytokines (e.g. IL-1β and IL-6) and chemokines (e.g. MCP-1 and CXCL-1). Also, the production of biomarker PTX3 is stimulated by TNF-α. However, whether the interaction between PTX3 and TNF-α exists remains unveiled. The TNF-α/TNFR/NF-κB/PTX3 axis may contribute to a feedback loop co-regulating inflammation.
